Pathway figure: Mechanism diagram of regulation of colorectal cancer progression by glutamine via cyclin-dependent kinase 5
Paper: Cdk5 regulates glutamine metabolism in colorectal cancer via the EZH2-GLS1 axis. Qilong Wu, et al. Cancer Metab. 2026;14(NA). PMC12790122, F17
Automatic matches of the figure's words to Homo sapiens gene names (unchecked): CDK5, MICE, SLC1A5, GLUD1, STAT3, CTNNB1, CCND1, EZH2
Automatic matches of the figure's words to Mus musculus gene names (unchecked): Cdk5, Slc1a5, Glud1, Stat3, Ctnnb1, Ccnd1, Ezh2

Caption: Mechanism diagram of regulation of colorectal cancer progression by glutamine via cyclin-dependent kinase 5. In vitro and in vivo, glutamine can activate the IL-6/STAT3 and Wnt/β - catenin signaling pathways through Cdk5, regulating the proliferation of colorectal cancer cells; in addition, Cdk5 can further regulate the utilization of glutamine in mitochondria, providing energy for the proliferation of cancer cells
